Reaction: beta-Cryptoxanthin <=> Thermocryptoxanthin
KEGG reaction R07578

Equation
beta-Cryptoxanthin <=> Thermocryptoxanthin

Compounds
- beta-Cryptoxanthin (C08591, C40H56O)
- Thermocryptoxanthin (C15982, C53H78O7(CH2)n)

Substrate-product pairs
- beta-Cryptoxanthin / Thermocryptoxanthin (RC00049)

Pathways
- Carotenoid biosynthesis (map00906)
